L-arabinose-binding periplasmic protein (araF, b1901, UniProt P02924); also called ABP

Organism: Escherichia coli K-12 MG1655
Location: Periplasm
General function: Carbohydrate transport and metabolism
Specific function: Involved in the high-affinity L-arabinose membrane transport system. Binds with high affinity to arabinose, but can also bind D-galactose (approximately 2-fold reduction) and D- fucose (approximately 40-fold reduction)

Metabolites:
Adenosine triphosphate; ADP; Hydrogen ion; L-Arabinose; Phosphate; Water

References:
PMID 9278503, PMID 16738553, PMID 326784, PMID 9097040, PMID 9298646, PMID 7031057, PMID 326785, PMID 6885805, PMID 2445996, PMID 2204627